Phosphoglycerolipid metabolism in Phaeodactylum tricornutum CCAP 1055/1 (part 4 of 5)
Subsystem of iLB1027_lipid, a genome-scale metabolic model of Phaeodactylum tricornutum CCAP 1055/1. It holds 628 reactions and 32 genes.

reaction | equation | compartment | EC | gene rule | PMID
LPCAT_DHA_PALM_sn2_c: 2-lysophosphatidylcholine O-acyl transferase (22:6(4Z,7Z,10Z,13Z,16Z,19Z)/16:0) | 1-22:6(4Z,7Z,10Z,13Z,16Z,19Z)-2-lysophosphatidylcholine + Palmitoyl-CoA (n-C16:0CoA) => CoA + Phosphatidylcholine(22:6(4Z,7Z,10Z,13Z,16Z,19Z)/16:0) | cytosol | - | PHATRDRAFT_20460 | -
LPCAT_DHA_HDE_sn2_c: 2-lysophosphatidylcholine O-acyl transferase (22:6(4Z,7Z,10Z,13Z,16Z,19Z)/16:1(9Z)) | 1-22:6(4Z,7Z,10Z,13Z,16Z,19Z)-2-lysophosphatidylcholine + Hexadecenoyl-CoA (n-C16:1CoA) => CoA + Phosphatidylcholine(22:6(4Z,7Z,10Z,13Z,16Z,19Z)/16:1(9Z)) | cytosol | - | PHATRDRAFT_20460 | -
LPEAT_PALM_EPA_sn2_c: 2-lysophosphatidylethanolamine O-acyl transferase (16:0/20:5(5Z,8Z,11Z,14Z,17Z)) | 1-Acyl-sn-glycero-3-phosphoethanolamine (n-C16:0) + Timnodonyl coenzyme A => CoA + Phosphatidylethanolamine(16:0/20:5(5Z,8Z,11Z,14Z,17Z)) | cytosol | - | PHATRDRAFT_20460 | -
LPEAT_PALM_DHA_sn2_c: 2-lysophosphatidylethanolamine O-acyl transferase (16:0/22:6(4Z,7Z,10Z,13Z,16Z,19Z)) | 1-Acyl-sn-glycero-3-phosphoethanolamine (n-C16:0) + Cervonyl coenzyme A => CoA + Phosphatidylethanolamine(16:0/22:6(4Z,7Z,10Z,13Z,16Z,19Z)) | cytosol | - | PHATRDRAFT_20460 | -
LPEAT_PALM_ARA_sn2_c: 2-lysophosphatidylethanolamine O-acyl transferase (16:0/20:4(5Z,8Z,11Z,14Z)) | 1-Acyl-sn-glycero-3-phosphoethanolamine (n-C16:0) + C20:4-CoA => CoA + Phosphatidylethanolamine(16:0/20:4(5Z,8Z,11Z,14Z)) | cytosol | - | PHATRDRAFT_20460 | -
LPEAT_HDE_MYRS_sn2_c: 2-lysophosphatidylethanolamine O-acyl transferase (16:1(9Z)/14:0) | 1-Acyl-sn-glycero-3-phosphoethanolamine (n-C16:1) + Tetradecanoyl-CoA (n-C14:0CoA) => CoA + Phosphatidylethanolamine(16:1(9Z)/14:0) | cytosol | - | PHATRDRAFT_20460 | -
LPCAT_DHA_STC_sn2_c: 2-lysophosphatidylcholine O-acyl transferase (22:6(4Z,7Z,10Z,13Z,16Z,19Z)/18:0) | 1-22:6(4Z,7Z,10Z,13Z,16Z,19Z)-2-lysophosphatidylcholine + Octadecanoyl-coa => CoA + Phosphatidylcholine(22:6(4Z,7Z,10Z,13Z,16Z,19Z)/18:0) | cytosol | - | PHATRDRAFT_20460 | -
LPCAT_DHA_OLE_sn2_c: 2-lysophosphatidylcholine O-acyl transferase (22:6(4Z,7Z,10Z,13Z,16Z,19Z)/18:1(9Z)) | 1-22:6(4Z,7Z,10Z,13Z,16Z,19Z)-2-lysophosphatidylcholine + Octadecenoyl-CoA (n-C18:1CoA) => CoA + Phosphatidylcholine(22:6(4Z,7Z,10Z,13Z,16Z,19Z)/18:1(9Z)) | cytosol | - | PHATRDRAFT_20460 | -
LPCAT_DHA_LNA_sn2_c: 2-lysophosphatidylcholine O-acyl transferase (22:6(4Z,7Z,10Z,13Z,16Z,19Z)/18:2(9Z,12Z)) | 1-22:6(4Z,7Z,10Z,13Z,16Z,19Z)-2-lysophosphatidylcholine + Linoleic coenzyme A => CoA + Phosphatidylcholine(22:6(4Z,7Z,10Z,13Z,16Z,19Z)/18:2(9Z,12Z)) | cytosol | - | PHATRDRAFT_20460 | -
LPEAT_HDE_PALM_sn2_c: 2-lysophosphatidylethanolamine O-acyl transferase (16:1(9Z)/16:0) | 1-Acyl-sn-glycero-3-phosphoethanolamine (n-C16:1) + Palmitoyl-CoA (n-C16:0CoA) => CoA + Phosphatidylethanolamine(16:1(9Z)/16:0) | cytosol | - | PHATRDRAFT_20460 | -
LPEAT_HDE_HDE_sn2_c: 2-lysophosphatidylethanolamine O-acyl transferase (16:1(9Z)/16:1(9Z)) | 1-Acyl-sn-glycero-3-phosphoethanolamine (n-C16:1) + Hexadecenoyl-CoA (n-C16:1CoA) => CoA + Phosphatidylethanolamine (dihexadec-9enoyl, n-C16:1) | cytosol | - | PHATRDRAFT_20460 | -
LPEAT_HDE_STC_sn2_c: 2-lysophosphatidylethanolamine O-acyl transferase (16:1(9Z)/18:0) | 1-Acyl-sn-glycero-3-phosphoethanolamine (n-C16:1) + Octadecanoyl-coa => CoA + Phosphatidylethanolamine(16:1(9Z)/18:0) | cytosol | - | PHATRDRAFT_20460 | -
LPEAT_HDE_OLE_sn2_c: 2-lysophosphatidylethanolamine O-acyl transferase (16:1(9Z)/18:1(9Z)) | 1-Acyl-sn-glycero-3-phosphoethanolamine (n-C16:1) + Octadecenoyl-CoA (n-C18:1CoA) => CoA + Phosphatidylethanolamine(16:1(9Z)/18:1(9Z)) | cytosol | - | PHATRDRAFT_20460 | -
LPEAT_HDE_LNA_sn2_c: 2-lysophosphatidylethanolamine O-acyl transferase (16:1(9Z)/18:2(9Z,12Z)) | 1-Acyl-sn-glycero-3-phosphoethanolamine (n-C16:1) + Linoleic coenzyme A => CoA + Phosphatidylethanolamine(16:1(9Z)/18:2(9Z,12Z)) | cytosol | - | PHATRDRAFT_20460 | -
LPEAT_HDE_ALNA_sn2_c: 2-lysophosphatidylethanolamine O-acyl transferase (16:1(9Z)/18:3(9Z,12Z,15Z)) | 1-Acyl-sn-glycero-3-phosphoethanolamine (n-C16:1) + Alpha-Linolenoyl-CoA => CoA + Phosphatidylethanolamine(16:1(9Z)/18:3(9Z,12Z,15Z)) | cytosol | - | PHATRDRAFT_20460 | -
LPCAT_DHA_ALNA_sn2_c: 2-lysophosphatidylcholine O-acyl transferase (22:6(4Z,7Z,10Z,13Z,16Z,19Z)/18:3(9Z,12Z,15Z)) | 1-22:6(4Z,7Z,10Z,13Z,16Z,19Z)-2-lysophosphatidylcholine + Alpha-Linolenoyl-CoA => CoA + Phosphatidylcholine(22:6(4Z,7Z,10Z,13Z,16Z,19Z)/18:3(9Z,12Z,15Z)) | cytosol | - | PHATRDRAFT_20460 | -
LPCAT_DHA_GLNA_sn2_c: 2-lysophosphatidylcholine O-acyl transferase (22:6(4Z,7Z,10Z,13Z,16Z,19Z)/18:3(6Z,9Z,12Z)) | 1-22:6(4Z,7Z,10Z,13Z,16Z,19Z)-2-lysophosphatidylcholine + Gamma-linolenoyl-CoA => CoA + Phosphatidylcholine(22:6(4Z,7Z,10Z,13Z,16Z,19Z)/18:3(6Z,9Z,12Z)) | cytosol | - | PHATRDRAFT_20460 | -
LPCAT_DHA_EPA_sn2_c: 2-lysophosphatidylcholine O-acyl transferase (22:6(4Z,7Z,10Z,13Z,16Z,19Z)/20:5(5Z,8Z,11Z,14Z,17Z)) | 1-22:6(4Z,7Z,10Z,13Z,16Z,19Z)-2-lysophosphatidylcholine + Timnodonyl coenzyme A => CoA + Phosphatidylcholine(22:6(4Z,7Z,10Z,13Z,16Z,19Z)/20:5(5Z,8Z,11Z,14Z,17Z)) | cytosol | - | PHATRDRAFT_20460 | -
LPCAT_DHA_DHA_sn2_c: 2-lysophosphatidylcholine O-acyl transferase (22:6(4Z,7Z,10Z,13Z,16Z,19Z)/22:6(4Z,7Z,10Z,13Z,16Z,19Z)) | 1-22:6(4Z,7Z,10Z,13Z,16Z,19Z)-2-lysophosphatidylcholine + Cervonyl coenzyme A => CoA + Phosphatidylcholine(22:6(4Z,7Z,10Z,13Z,16Z,19Z)/22:6(4Z,7Z,10Z,13Z,16Z,19Z)) | cytosol | - | PHATRDRAFT_20460 | -
LPCAT_DHA_ARA_sn2_c: 2-lysophosphatidylcholine O-acyl transferase (22:6(4Z,7Z,10Z,13Z,16Z,19Z)/20:4(5Z,8Z,11Z,14Z)) | 1-22:6(4Z,7Z,10Z,13Z,16Z,19Z)-2-lysophosphatidylcholine + C20:4-CoA => CoA + Phosphatidylcholine(22:6(4Z,7Z,10Z,13Z,16Z,19Z)/20:4(5Z,8Z,11Z,14Z)) | cytosol | - | PHATRDRAFT_20460 | -
LPEAT_MYRS_MYRS_sn2_c: 2-lysophosphatidylethanolamine O-acyl transferase (14:0/14:0) | 1-Acyl-sn-glycero-3-phosphoethanolamine (n-C14:0) + Tetradecanoyl-CoA (n-C14:0CoA) => CoA + Phosphatidylethanolamine (ditetradecanoyl, n-C14:0) | cytosol | - | PHATRDRAFT_20460 | -
LPEAT_MYRS_PALM_sn2_c: 2-lysophosphatidylethanolamine O-acyl transferase (14:0/16:0) | 1-Acyl-sn-glycero-3-phosphoethanolamine (n-C14:0) + Palmitoyl-CoA (n-C16:0CoA) => CoA + Phosphatidylethanolamine(14:0/16:0) | cytosol | - | PHATRDRAFT_20460 | -
LPEAT_HDE_GLNA_sn2_c: 2-lysophosphatidylethanolamine O-acyl transferase (16:1(9Z)/18:3(6Z,9Z,12Z)) | 1-Acyl-sn-glycero-3-phosphoethanolamine (n-C16:1) + Gamma-linolenoyl-CoA => CoA + Phosphatidylethanolamine(16:1(9Z)/18:3(6Z,9Z,12Z)) | cytosol | - | PHATRDRAFT_20460 | -
LPEAT_HDE_EPA_sn2_c: 2-lysophosphatidylethanolamine O-acyl transferase (16:1(9Z)/20:5(5Z,8Z,11Z,14Z,17Z)) | 1-Acyl-sn-glycero-3-phosphoethanolamine (n-C16:1) + Timnodonyl coenzyme A => CoA + Phosphatidylethanolamine(16:1(9Z)/20:5(5Z,8Z,11Z,14Z,17Z)) | cytosol | - | PHATRDRAFT_20460 | -
LPEAT_HDE_DHA_sn2_c: 2-lysophosphatidylethanolamine O-acyl transferase (16:1(9Z)/22:6(4Z,7Z,10Z,13Z,16Z,19Z)) | 1-Acyl-sn-glycero-3-phosphoethanolamine (n-C16:1) + Cervonyl coenzyme A => CoA + Phosphatidylethanolamine(16:1(9Z)/22:6(4Z,7Z,10Z,13Z,16Z,19Z)) | cytosol | - | PHATRDRAFT_20460 | -
LPEAT_MYRS_HDE_sn2_c: 2-lysophosphatidylethanolamine O-acyl transferase (14:0/16:1(9Z)) | 1-Acyl-sn-glycero-3-phosphoethanolamine (n-C14:0) + Hexadecenoyl-CoA (n-C16:1CoA) => CoA + Phosphatidylethanolamine(14:0/16:1(9Z)) | cytosol | - | PHATRDRAFT_20460 | -
LPEAT_MYRS_STC_sn2_c: 2-lysophosphatidylethanolamine O-acyl transferase (14:0/18:0) | 1-Acyl-sn-glycero-3-phosphoethanolamine (n-C14:0) + Octadecanoyl-coa => CoA + Phosphatidylethanolamine(14:0/18:0) | cytosol | - | PHATRDRAFT_20460 | -
LPEAT_HDE_ARA_sn2_c: 2-lysophosphatidylethanolamine O-acyl transferase (16:1(9Z)/20:4(5Z,8Z,11Z,14Z)) | 1-Acyl-sn-glycero-3-phosphoethanolamine (n-C16:1) + C20:4-CoA => CoA + Phosphatidylethanolamine(16:1(9Z)/20:4(5Z,8Z,11Z,14Z)) | cytosol | - | PHATRDRAFT_20460 | -
LPEAT_STC_MYRS_sn2_c: 2-lysophosphatidylethanolamine O-acyl transferase (18:0/14:0) | 1-Acyl-sn-glycero-3-phosphoethanolamine (n-C18:0) + Tetradecanoyl-CoA (n-C14:0CoA) => CoA + Phosphatidylethanolamine(18:0/14:0) | cytosol | - | PHATRDRAFT_20460 | -
LPEAT_MYRS_OLE_sn2_c: 2-lysophosphatidylethanolamine O-acyl transferase (14:0/18:1(9Z)) | 1-Acyl-sn-glycero-3-phosphoethanolamine (n-C14:0) + Octadecenoyl-CoA (n-C18:1CoA) => CoA + Phosphatidylethanolamine(14:0/18:1(9Z)) | cytosol | - | PHATRDRAFT_20460 | -
LPEAT_MYRS_LNA_sn2_c: 2-lysophosphatidylethanolamine O-acyl transferase (14:0/18:2(9Z,12Z)) | 1-Acyl-sn-glycero-3-phosphoethanolamine (n-C14:0) + Linoleic coenzyme A => CoA + Phosphatidylethanolamine(14:0/18:2(9Z,12Z)) | cytosol | - | PHATRDRAFT_20460 | -
LPEAT_MYRS_ALNA_sn2_c: 2-lysophosphatidylethanolamine O-acyl transferase (14:0/18:3(9Z,12Z,15Z)) | 1-Acyl-sn-glycero-3-phosphoethanolamine (n-C14:0) + Alpha-Linolenoyl-CoA => CoA + Phosphatidylethanolamine(14:0/18:3(9Z,12Z,15Z)) | cytosol | - | PHATRDRAFT_20460 | -
LPEAT_MYRS_GLNA_sn2_c: 2-lysophosphatidylethanolamine O-acyl transferase (14:0/18:3(6Z,9Z,12Z)) | 1-Acyl-sn-glycero-3-phosphoethanolamine (n-C14:0) + Gamma-linolenoyl-CoA => CoA + Phosphatidylethanolamine(14:0/18:3(6Z,9Z,12Z)) | cytosol | - | PHATRDRAFT_20460 | -
LPEAT_STC_PALM_sn2_c: 2-lysophosphatidylethanolamine O-acyl transferase (18:0/16:0) | 1-Acyl-sn-glycero-3-phosphoethanolamine (n-C18:0) + Palmitoyl-CoA (n-C16:0CoA) => CoA + Phosphatidylethanolamine(18:0/16:0) | cytosol | - | PHATRDRAFT_20460 | -
LPEAT_STC_HDE_sn2_c: 2-lysophosphatidylethanolamine O-acyl transferase (18:0/16:1(9Z)) | 1-Acyl-sn-glycero-3-phosphoethanolamine (n-C18:0) + Hexadecenoyl-CoA (n-C16:1CoA) => CoA + Phosphatidylethanolamine(18:0/16:1(9Z)) | cytosol | - | PHATRDRAFT_20460 | -
LPEAT_MYRS_EPA_sn2_c: 2-lysophosphatidylethanolamine O-acyl transferase (14:0/20:5(5Z,8Z,11Z,14Z,17Z)) | 1-Acyl-sn-glycero-3-phosphoethanolamine (n-C14:0) + Timnodonyl coenzyme A => CoA + Phosphatidylethanolamine(14:0/20:5(5Z,8Z,11Z,14Z,17Z)) | cytosol | - | PHATRDRAFT_20460 | -
LPEAT_MYRS_DHA_sn2_c: 2-lysophosphatidylethanolamine O-acyl transferase (14:0/22:6(4Z,7Z,10Z,13Z,16Z,19Z)) | 1-Acyl-sn-glycero-3-phosphoethanolamine (n-C14:0) + Cervonyl coenzyme A => CoA + Phosphatidylethanolamine(14:0/22:6(4Z,7Z,10Z,13Z,16Z,19Z)) | cytosol | - | PHATRDRAFT_20460 | -
LPEAT_MYRS_ARA_sn2_c: 2-lysophosphatidylethanolamine O-acyl transferase (14:0/20:4(5Z,8Z,11Z,14Z)) | 1-Acyl-sn-glycero-3-phosphoethanolamine (n-C14:0) + C20:4-CoA => CoA + Phosphatidylethanolamine(14:0/20:4(5Z,8Z,11Z,14Z)) | cytosol | - | PHATRDRAFT_20460 | -
LPEAT_PALM_MYRS_sn2_c: 2-lysophosphatidylethanolamine O-acyl transferase (16:0/14:0) | 1-Acyl-sn-glycero-3-phosphoethanolamine (n-C16:0) + Tetradecanoyl-CoA (n-C14:0CoA) => CoA + Phosphatidylethanolamine(16:0/14:0) | cytosol | - | PHATRDRAFT_20460 | -
LPEAT_STC_STC_sn2_c: 2-lysophosphatidylethanolamine O-acyl transferase (18:0/18:0) | 1-Acyl-sn-glycero-3-phosphoethanolamine (n-C18:0) + Octadecanoyl-coa => CoA + Phosphatidylethanolamine (dioctadecanoyl, n-C18:0) | cytosol | - | PHATRDRAFT_20460 | -
LPEAT_STC_OLE_sn2_c: 2-lysophosphatidylethanolamine O-acyl transferase (18:0/18:1(9Z)) | 1-Acyl-sn-glycero-3-phosphoethanolamine (n-C18:0) + Octadecenoyl-CoA (n-C18:1CoA) => CoA + Phosphatidylethanolamine (18:0/18:1(9Z)) | cytosol | - | PHATRDRAFT_20460 | -
LPEAT_STC_LNA_sn2_c: 2-lysophosphatidylethanolamine O-acyl transferase (18:0/18:2(9Z,12Z)) | 1-Acyl-sn-glycero-3-phosphoethanolamine (n-C18:0) + Linoleic coenzyme A => CoA + Phosphatidylethanolamine(18:0/18:2(9Z,12Z)) | cytosol | - | PHATRDRAFT_20460 | -
LPEAT_STC_ALNA_sn2_c: 2-lysophosphatidylethanolamine O-acyl transferase (18:0/18:3(9Z,12Z,15Z)) | 1-Acyl-sn-glycero-3-phosphoethanolamine (n-C18:0) + Alpha-Linolenoyl-CoA => CoA + Phosphatidylethanolamine(18:0/18:3(9Z,12Z,15Z)) | cytosol | - | PHATRDRAFT_20460 | -
LPEAT_STC_GLNA_sn2_c: 2-lysophosphatidylethanolamine O-acyl transferase (18:0/18:3(6Z,9Z,12Z)) | 1-Acyl-sn-glycero-3-phosphoethanolamine (n-C18:0) + Gamma-linolenoyl-CoA => CoA + Phosphatidylethanolamine(18:0/18:3(6Z,9Z,12Z)) | cytosol | - | PHATRDRAFT_20460 | -
LPEAT_PALM_PALM_sn2_c: 2-lysophosphatidylethanolamine O-acyl transferase (16:0/16:0) | 1-Acyl-sn-glycero-3-phosphoethanolamine (n-C16:0) + Palmitoyl-CoA (n-C16:0CoA) => CoA + Phosphatidylethanolamine (dihexadecanoyl, n-C16:0) | cytosol | - | PHATRDRAFT_20460 | -
LPEAT_STC_EPA_sn2_c: 2-lysophosphatidylethanolamine O-acyl transferase (18:0/20:5(5Z,8Z,11Z,14Z,17Z)) | 1-Acyl-sn-glycero-3-phosphoethanolamine (n-C18:0) + Timnodonyl coenzyme A => CoA + Phosphatidylethanolamine(18:0/20:5(5Z,8Z,11Z,14Z,17Z)) | cytosol | - | PHATRDRAFT_20460 | -
LPEAT_STC_DHA_sn2_c: 2-lysophosphatidylethanolamine O-acyl transferase (18:0/22:6(4Z,7Z,10Z,13Z,16Z,19Z)) | 1-Acyl-sn-glycero-3-phosphoethanolamine (n-C18:0) + Cervonyl coenzyme A => CoA + Phosphatidylethanolamine(18:0/22:6(4Z,7Z,10Z,13Z,16Z,19Z)) | cytosol | - | PHATRDRAFT_20460 | -
LPEAT_STC_ARA_sn2_c: 2-lysophosphatidylethanolamine O-acyl transferase (18:0/20:4(5Z,8Z,11Z,14Z)) | 1-Acyl-sn-glycero-3-phosphoethanolamine (n-C18:0) + C20:4-CoA => CoA + Phosphatidylethanolamine(18:0/20:4(5Z,8Z,11Z,14Z)) | cytosol | - | PHATRDRAFT_20460 | -
LPEAT_OLE_MYRS_sn2_c: 2-lysophosphatidylethanolamine O-acyl transferase (18:1(9Z)/14:0) | 1-Acyl-sn-glycero-3-phosphoethanolamine (n-C18:1) + Tetradecanoyl-CoA (n-C14:0CoA) => CoA + Phosphatidylethanolamine(18:1(9Z)/14:0) | cytosol | - | PHATRDRAFT_20460 | -
LPEAT_OLE_PALM_sn2_c: 2-lysophosphatidylethanolamine O-acyl transferase (18:1(9Z)/16:0) | 1-Acyl-sn-glycero-3-phosphoethanolamine (n-C18:1) + Palmitoyl-CoA (n-C16:0CoA) => CoA + Phosphatidylethanolamine(18:1(9Z)/16:0) | cytosol | - | PHATRDRAFT_20460 | -
LPEAT_DHA_LNA_sn2_c: 2-lysophosphatidylethanolamine O-acyl transferase (22:6(4Z,7Z,10Z,13Z,16Z,19Z)/18:2(9Z,12Z)) | 1-22:6(4Z,7Z,10Z,13Z,16Z,19Z)-2-lysophosphatidylethanolamine + Linoleic coenzyme A => CoA + Phosphatidylethanolamine(22:6(4Z,7Z,10Z,13Z,16Z,19Z)/18:2(9Z,12Z)) | cytosol | - | PHATRDRAFT_20460 | -
LPEAT_DHA_ALNA_sn2_c: 2-lysophosphatidylethanolamine O-acyl transferase (22:6(4Z,7Z,10Z,13Z,16Z,19Z)/18:3(9Z,12Z,15Z)) | 1-22:6(4Z,7Z,10Z,13Z,16Z,19Z)-2-lysophosphatidylethanolamine + Alpha-Linolenoyl-CoA => CoA + Phosphatidylethanolamine(22:6(4Z,7Z,10Z,13Z,16Z,19Z)/18:3(9Z,12Z,15Z)) | cytosol | - | PHATRDRAFT_20460 | -
LPEAT_DHA_GLNA_sn2_c: 2-lysophosphatidylethanolamine O-acyl transferase (22:6(4Z,7Z,10Z,13Z,16Z,19Z)/18:3(6Z,9Z,12Z)) | 1-22:6(4Z,7Z,10Z,13Z,16Z,19Z)-2-lysophosphatidylethanolamine + Gamma-linolenoyl-CoA => CoA + Phosphatidylethanolamine(22:6(4Z,7Z,10Z,13Z,16Z,19Z)/18:3(6Z,9Z,12Z)) | cytosol | - | PHATRDRAFT_20460 | -
LPEAT_DHA_EPA_sn2_c: 2-lysophosphatidylethanolamine O-acyl transferase (22:6(4Z,7Z,10Z,13Z,16Z,19Z)/20:5(5Z,8Z,11Z,14Z,17Z)) | 1-22:6(4Z,7Z,10Z,13Z,16Z,19Z)-2-lysophosphatidylethanolamine + Timnodonyl coenzyme A => CoA + Phosphatidylethanolamine(22:6(4Z,7Z,10Z,13Z,16Z,19Z)/20:5(5Z,8Z,11Z,14Z,17Z)) | cytosol | - | PHATRDRAFT_20460 | -
LPEAT_OLE_HDE_sn2_c: 2-lysophosphatidylethanolamine O-acyl transferase (18:1(9Z)/16:1(9Z)) | 1-Acyl-sn-glycero-3-phosphoethanolamine (n-C18:1) + Hexadecenoyl-CoA (n-C16:1CoA) => CoA + Phosphatidylethanolamine(18:1(9Z)/16:1(9Z)) | cytosol | - | PHATRDRAFT_20460 | -
LPEAT_OLE_STC_sn2_c: 2-lysophosphatidylethanolamine O-acyl transferase (18:1(9Z)/18:0) | 1-Acyl-sn-glycero-3-phosphoethanolamine (n-C18:1) + Octadecanoyl-coa => CoA + Phosphatidylethanolamine(18:1(9Z)/18:0) | cytosol | - | PHATRDRAFT_20460 | -
LPEAT_OLE_OLE_sn2_c: 2-lysophosphatidylethanolamine O-acyl transferase (18:1(9Z)/18:1(9Z)) | 1-Acyl-sn-glycero-3-phosphoethanolamine (n-C18:1) + Octadecenoyl-CoA (n-C18:1CoA) => CoA + Phosphatidylethanolamine(18:1(9Z)/18:1(9Z)) | cytosol | - | PHATRDRAFT_20460 | -
LPEAT_DHA_DHA_sn2_c: 2-lysophosphatidylethanolamine O-acyl transferase (22:6(4Z,7Z,10Z,13Z,16Z,19Z)/22:6(4Z,7Z,10Z,13Z,16Z,19Z)) | 1-22:6(4Z,7Z,10Z,13Z,16Z,19Z)-2-lysophosphatidylethanolamine + Cervonyl coenzyme A => CoA + Phosphatidylethanolamine(22:6(4Z,7Z,10Z,13Z,16Z,19Z)/22:6(4Z,7Z,10Z,13Z,16Z,19Z)) | cytosol | - | PHATRDRAFT_20460 | -
LPEAT_OLE_LNA_sn2_c: 2-lysophosphatidylethanolamine O-acyl transferase (18:1(9Z)/18:2(9Z,12Z)) | 1-Acyl-sn-glycero-3-phosphoethanolamine (n-C18:1) + Linoleic coenzyme A => CoA + Phosphatidylethanolamine(18:1(9Z)/18:2(9Z,12Z)) | cytosol | - | PHATRDRAFT_20460 | -
LPEAT_OLE_ALNA_sn2_c: 2-lysophosphatidylethanolamine O-acyl transferase (18:1(9Z)/18:3(9Z,12Z,15Z)) | 1-Acyl-sn-glycero-3-phosphoethanolamine (n-C18:1) + Alpha-Linolenoyl-CoA => CoA + Phosphatidylethanolamine(18:1(9Z)/18:3(9Z,12Z,15Z)) | cytosol | - | PHATRDRAFT_20460 | -
LPEAT_OLE_GLNA_sn2_c: 2-lysophosphatidylethanolamine O-acyl transferase (18:1(9Z)/18:3(6Z,9Z,12Z)) | 1-Acyl-sn-glycero-3-phosphoethanolamine (n-C18:1) + Gamma-linolenoyl-CoA => CoA + Phosphatidylethanolamine(18:1(9Z)/18:3(6Z,9Z,12Z)) | cytosol | - | PHATRDRAFT_20460 | -
LPEAT_OLE_EPA_sn2_c: 2-lysophosphatidylethanolamine O-acyl transferase (18:1(9Z)/20:5(5Z,8Z,11Z,14Z,17Z)) | 1-Acyl-sn-glycero-3-phosphoethanolamine (n-C18:1) + Timnodonyl coenzyme A => CoA + Phosphatidylethanolamine(18:1(9Z)/20:5(5Z,8Z,11Z,14Z,17Z)) | cytosol | - | PHATRDRAFT_20460 | -
LPEAT_OLE_DHA_sn2_c: 2-lysophosphatidylethanolamine O-acyl transferase (18:1(9Z)/22:6(4Z,7Z,10Z,13Z,16Z,19Z)) | 1-Acyl-sn-glycero-3-phosphoethanolamine (n-C18:1) + Cervonyl coenzyme A => CoA + Phosphatidylethanolamine(18:1(9Z)/22:6(4Z,7Z,10Z,13Z,16Z,19Z)) | cytosol | - | PHATRDRAFT_20460 | -
LPEAT_OLE_ARA_sn2_c: 2-lysophosphatidylethanolamine O-acyl transferase (18:1(9Z)/20:4(5Z,8Z,11Z,14Z)) | 1-Acyl-sn-glycero-3-phosphoethanolamine (n-C18:1) + C20:4-CoA => CoA + Phosphatidylethanolamine(18:1(9Z)/20:4(5Z,8Z,11Z,14Z)) | cytosol | - | PHATRDRAFT_20460 | -
LPEAT_DHA_ARA_sn2_c: 2-lysophosphatidylethanolamine O-acyl transferase (22:6(4Z,7Z,10Z,13Z,16Z,19Z)/20:4(5Z,8Z,11Z,14Z)) | 1-22:6(4Z,7Z,10Z,13Z,16Z,19Z)-2-lysophosphatidylethanolamine + C20:4-CoA => CoA + Phosphatidylethanolamine(22:6(4Z,7Z,10Z,13Z,16Z,19Z)/20:4(5Z,8Z,11Z,14Z)) | cytosol | - | PHATRDRAFT_20460 | -
LPEAT_LNA_MYRS_sn2_c: 2-lysophosphatidylethanolamine O-acyl transferase (18:2(9Z,12Z)/14:0) | 1-18:2(9Z,12Z)-2-lysophosphatidylethanolamine + Tetradecanoyl-CoA (n-C14:0CoA) => CoA + Phosphatidylethanolamine(18:2(9Z,12Z)/14:0) | cytosol | - | PHATRDRAFT_20460 | -
LPEAT_LNA_PALM_sn2_c: 2-lysophosphatidylethanolamine O-acyl transferase (18:2(9Z,12Z)/16:0) | 1-18:2(9Z,12Z)-2-lysophosphatidylethanolamine + Palmitoyl-CoA (n-C16:0CoA) => CoA + Phosphatidylethanolamine(18:2(9Z,12Z)/16:0) | cytosol | - | PHATRDRAFT_20460 | -
LPEAT_LNA_HDE_sn2_c: 2-lysophosphatidylethanolamine O-acyl transferase (18:2(9Z,12Z)/16:1(9Z)) | 1-18:2(9Z,12Z)-2-lysophosphatidylethanolamine + Hexadecenoyl-CoA (n-C16:1CoA) => CoA + Phosphatidylethanolamine(18:2(9Z,12Z)/16:1(9Z)) | cytosol | - | PHATRDRAFT_20460 | -
LPEAT_LNA_STC_sn2_c: 2-lysophosphatidylethanolamine O-acyl transferase (18:2(9Z,12Z)/18:0) | 1-18:2(9Z,12Z)-2-lysophosphatidylethanolamine + Octadecanoyl-coa => CoA + Phosphatidylethanolamine(18:2(9Z,12Z)/18:0) | cytosol | - | PHATRDRAFT_20460 | -
LPEAT_LNA_OLE_sn2_c: 2-lysophosphatidylethanolamine O-acyl transferase (18:2(9Z,12Z)/18:1(9Z)) | 1-18:2(9Z,12Z)-2-lysophosphatidylethanolamine + Octadecenoyl-CoA (n-C18:1CoA) => CoA + Phosphatidylethanolamine(18:2(9Z,12Z)/18:1(9Z)) | cytosol | - | PHATRDRAFT_20460 | -
LPEAT_LNA_LNA_sn2_c: 2-lysophosphatidylethanolamine O-acyl transferase (18:2(9Z,12Z)/18:2(9Z,12Z)) | 1-18:2(9Z,12Z)-2-lysophosphatidylethanolamine + Linoleic coenzyme A => CoA + Phosphatidylethanolamine(18:2(9Z,12Z)/18:2(9Z,12Z)) | cytosol | - | PHATRDRAFT_20460 | -
LPEAT_LNA_ALNA_sn2_c: 2-lysophosphatidylethanolamine O-acyl transferase (18:2(9Z,12Z)/18:3(9Z,12Z,15Z)) | 1-18:2(9Z,12Z)-2-lysophosphatidylethanolamine + Alpha-Linolenoyl-CoA => CoA + Phosphatidylethanolamine(18:2(9Z,12Z)/18:3(9Z,12Z,15Z)) | cytosol | - | PHATRDRAFT_20460 | -
LPEAT_LNA_GLNA_sn2_c: 2-lysophosphatidylethanolamine O-acyl transferase (18:2(9Z,12Z)/18:3(6Z,9Z,12Z)) | 1-18:2(9Z,12Z)-2-lysophosphatidylethanolamine + Gamma-linolenoyl-CoA => CoA + Phosphatidylethanolamine(18:2(9Z,12Z)/18:3(6Z,9Z,12Z)) | cytosol | - | PHATRDRAFT_20460 | -
LPEAT_EPA_MYRS_sn2_c: 2-lysophosphatidylethanolamine O-acyl transferase (20:5(5Z,8Z,11Z,14Z,17Z)/14:0) | 1-20:5(5Z,8Z,11Z,14Z,17Z)-2-lysophosphatidylethanolamine + Tetradecanoyl-CoA (n-C14:0CoA) => CoA + Phosphatidylethanolamine(20:5(5Z,8Z,11Z,14Z,17Z)/14:0) | cytosol | - | PHATRDRAFT_20460 | -
LPEAT_EPA_PALM_sn2_c: 2-lysophosphatidylethanolamine O-acyl transferase (20:5(5Z,8Z,11Z,14Z,17Z)/16:0) | 1-20:5(5Z,8Z,11Z,14Z,17Z)-2-lysophosphatidylethanolamine + Palmitoyl-CoA (n-C16:0CoA) => CoA + Phosphatidylethanolamine(20:5(5Z,8Z,11Z,14Z,17Z)/16:0) | cytosol | - | PHATRDRAFT_20460 | -
LPEAT_EPA_HDE_sn2_c: 2-lysophosphatidylethanolamine O-acyl transferase (20:5(5Z,8Z,11Z,14Z,17Z)/16:1(9Z)) | 1-20:5(5Z,8Z,11Z,14Z,17Z)-2-lysophosphatidylethanolamine + Hexadecenoyl-CoA (n-C16:1CoA) => CoA + Phosphatidylethanolamine(20:5(5Z,8Z,11Z,14Z,17Z)/16:1(9Z)) | cytosol | - | PHATRDRAFT_20460 | -
LPEAT_EPA_STC_sn2_c: 2-lysophosphatidylethanolamine O-acyl transferase (20:5(5Z,8Z,11Z,14Z,17Z)/18:0) | 1-20:5(5Z,8Z,11Z,14Z,17Z)-2-lysophosphatidylethanolamine + Octadecanoyl-coa => CoA + Phosphatidylethanolamine(20:5(5Z,8Z,11Z,14Z,17Z)/18:0) | cytosol | - | PHATRDRAFT_20460 | -
LPEAT_EPA_OLE_sn2_c: 2-lysophosphatidylethanolamine O-acyl transferase (20:5(5Z,8Z,11Z,14Z,17Z)/18:1(9Z)) | 1-20:5(5Z,8Z,11Z,14Z,17Z)-2-lysophosphatidylethanolamine + Octadecenoyl-CoA (n-C18:1CoA) => CoA + Phosphatidylethanolamine(20:5(5Z,8Z,11Z,14Z,17Z)/18:1(9Z)) | cytosol | - | PHATRDRAFT_20460 | -
LPEAT_LNA_EPA_sn2_c: 2-lysophosphatidylethanolamine O-acyl transferase (18:2(9Z,12Z)/20:5(5Z,8Z,11Z,14Z,17Z)) | 1-18:2(9Z,12Z)-2-lysophosphatidylethanolamine + Timnodonyl coenzyme A => CoA + Phosphatidylethanolamine(18:2(9Z,12Z)/20:5(5Z,8Z,11Z,14Z,17Z)) | cytosol | - | PHATRDRAFT_20460 | -
LPEAT_LNA_DHA_sn2_c: 2-lysophosphatidylethanolamine O-acyl transferase (18:2(9Z,12Z)/22:6(4Z,7Z,10Z,13Z,16Z,19Z)) | 1-18:2(9Z,12Z)-2-lysophosphatidylethanolamine + Cervonyl coenzyme A => CoA + Phosphatidylethanolamine(18:2(9Z,12Z)/22:6(4Z,7Z,10Z,13Z,16Z,19Z)) | cytosol | - | PHATRDRAFT_20460 | -
LPEAT_LNA_ARA_sn2_c: 2-lysophosphatidylethanolamine O-acyl transferase (18:2(9Z,12Z)/20:4(5Z,8Z,11Z,14Z)) | 1-18:2(9Z,12Z)-2-lysophosphatidylethanolamine + C20:4-CoA => CoA + Phosphatidylethanolamine(18:2(9Z,12Z)/20:4(5Z,8Z,11Z,14Z)) | cytosol | - | PHATRDRAFT_20460 | -
LPCH140_sn1_c: Lysophosphatidylcholine hydrolase (14:0) | 1-14:0-2-lysophosphatidylcholine + H2O => Sn-Glycero-3-phosphocholine + H+ + Tetradecanoate (n-C14:0) | cytosol | - | PHATRDRAFT_33720 or PHATRDRAFT_52268 | -
GPDDA1: Glycerophosphodiester phosphodiesterase (Glycerophosphocholine) | Sn-Glycero-3-phosphocholine + H2O => Choline + Glycerol 3-phosphate + H+ | cytosol | 3.1.4.46, 3.1.4.2 | PHATRDRAFT_49637 or PHATRDRAFT_32057 | -
LPEAT_EPA_LNA_sn2_c: 2-lysophosphatidylethanolamine O-acyl transferase (20:5(5Z,8Z,11Z,14Z,17Z)/18:2(9Z,12Z)) | 1-20:5(5Z,8Z,11Z,14Z,17Z)-2-lysophosphatidylethanolamine + Linoleic coenzyme A => CoA + Phosphatidylethanolamine(20:5(5Z,8Z,11Z,14Z,17Z)/18:2(9Z,12Z)) | cytosol | - | PHATRDRAFT_20460 | -
LPEAT_EPA_ALNA_sn2_c: 2-lysophosphatidylethanolamine O-acyl transferase (20:5(5Z,8Z,11Z,14Z,17Z)/18:3(9Z,12Z,15Z)) | 1-20:5(5Z,8Z,11Z,14Z,17Z)-2-lysophosphatidylethanolamine + Alpha-Linolenoyl-CoA => CoA + Phosphatidylethanolamine(20:5(5Z,8Z,11Z,14Z,17Z)/18:3(9Z,12Z,15Z)) | cytosol | - | PHATRDRAFT_20460 | -
LPEAT_EPA_GLNA_sn2_c: 2-lysophosphatidylethanolamine O-acyl transferase (20:5(5Z,8Z,11Z,14Z,17Z)/18:3(6Z,9Z,12Z)) | 1-20:5(5Z,8Z,11Z,14Z,17Z)-2-lysophosphatidylethanolamine + Gamma-linolenoyl-CoA => CoA + Phosphatidylethanolamine(20:5(5Z,8Z,11Z,14Z,17Z)/18:3(6Z,9Z,12Z)) | cytosol | - | PHATRDRAFT_20460 | -
LPEAT_EPA_EPA_sn2_c: 2-lysophosphatidylethanolamine O-acyl transferase (20:5(5Z,8Z,11Z,14Z,17Z)/20:5(5Z,8Z,11Z,14Z,17Z)) | 1-20:5(5Z,8Z,11Z,14Z,17Z)-2-lysophosphatidylethanolamine + Timnodonyl coenzyme A => CoA + Phosphatidylethanolamine(20:5(5Z,8Z,11Z,14Z,17Z)/20:5(5Z,8Z,11Z,14Z,17Z)) | cytosol | - | PHATRDRAFT_20460 | -
LPEAT_EPA_DHA_sn2_c: 2-lysophosphatidylethanolamine O-acyl transferase (20:5(5Z,8Z,11Z,14Z,17Z)/22:6(4Z,7Z,10Z,13Z,16Z,19Z)) | 1-20:5(5Z,8Z,11Z,14Z,17Z)-2-lysophosphatidylethanolamine + Cervonyl coenzyme A => CoA + Phosphatidylethanolamine(20:5(5Z,8Z,11Z,14Z,17Z)/22:6(4Z,7Z,10Z,13Z,16Z,19Z)) | cytosol | - | PHATRDRAFT_20460 | -
LPCH160_sn1_c: Lysophosphatidylcholine hydrolase (16:0) | 1-16:0-2-lysophosphatidylcholine + H2O => Sn-Glycero-3-phosphocholine + H+ + Hexadecanoate (n-C16:0) | cytosol | - | PHATRDRAFT_33720 or PHATRDRAFT_52268 | -
LPCH1619Z_sn1_c: Lysophosphatidylcholine hydrolase (16:1(9Z)) | 1-16:1(9Z)-2-lysophosphatidylcholine + H2O => Sn-Glycero-3-phosphocholine + H+ + Hexadecenoate (n-C16:1) | cytosol | - | PHATRDRAFT_33720 or PHATRDRAFT_52268 | -
LPCH180_sn1_c: Lysophosphatidylcholine hydrolase (18:0) | 1-18:0-2-lysophosphatidylcholine + H2O => Sn-Glycero-3-phosphocholine + H+ + Octadecanoate (n-C18:0) | cytosol | - | PHATRDRAFT_33720 or PHATRDRAFT_52268 | -
LPCH1829Z12Z_sn1_c: Lysophosphatidylcholine hydrolase (18:2(9Z,12Z)) | 1-18:2(9Z,12Z)-2-lysophosphatidylcholine + H2O => Sn-Glycero-3-phosphocholine + H+ + Linoleic acid (all cis C18:2) n-6 | cytosol | - | PHATRDRAFT_33720 or PHATRDRAFT_52268 | -
LPEAT_EPA_ARA_sn2_c: 2-lysophosphatidylethanolamine O-acyl transferase (20:5(5Z,8Z,11Z,14Z,17Z)/20:4(5Z,8Z,11Z,14Z)) | 1-20:5(5Z,8Z,11Z,14Z,17Z)-2-lysophosphatidylethanolamine + C20:4-CoA => CoA + Phosphatidylethanolamine(20:5(5Z,8Z,11Z,14Z,17Z)/20:4(5Z,8Z,11Z,14Z)) | cytosol | - | PHATRDRAFT_20460 | -
LPEAT_DHA_MYRS_sn2_c: 2-lysophosphatidylethanolamine O-acyl transferase (22:6(4Z,7Z,10Z,13Z,16Z,19Z)/14:0) | 1-22:6(4Z,7Z,10Z,13Z,16Z,19Z)-2-lysophosphatidylethanolamine + Tetradecanoyl-CoA (n-C14:0CoA) => CoA + Phosphatidylethanolamine(22:6(4Z,7Z,10Z,13Z,16Z,19Z)/14:0) | cytosol | - | PHATRDRAFT_20460 | -
LPCH1819Z_sn1_c: Lysophosphatidylcholine hydrolase (18:1(9Z)) | 1-18:1(9Z)-2-lysophosphatidylcholine + H2O => Sn-Glycero-3-phosphocholine + H+ + Octadecenoate (n-C18:1) | cytosol | - | PHATRDRAFT_33720 or PHATRDRAFT_52268 | -
LPEAT_DHA_PALM_sn2_c: 2-lysophosphatidylethanolamine O-acyl transferase (22:6(4Z,7Z,10Z,13Z,16Z,19Z)/16:0) | 1-22:6(4Z,7Z,10Z,13Z,16Z,19Z)-2-lysophosphatidylethanolamine + Palmitoyl-CoA (n-C16:0CoA) => CoA + Phosphatidylethanolamine(22:6(4Z,7Z,10Z,13Z,16Z,19Z)/16:0) | cytosol | - | PHATRDRAFT_20460 | -
LPEAT_DHA_HDE_sn2_c: 2-lysophosphatidylethanolamine O-acyl transferase (22:6(4Z,7Z,10Z,13Z,16Z,19Z)/16:1(9Z)) | 1-22:6(4Z,7Z,10Z,13Z,16Z,19Z)-2-lysophosphatidylethanolamine + Hexadecenoyl-CoA (n-C16:1CoA) => CoA + Phosphatidylethanolamine(22:6(4Z,7Z,10Z,13Z,16Z,19Z)/16:1(9Z)) | cytosol | - | PHATRDRAFT_20460 | -
LPEAT_DHA_STC_sn2_c: 2-lysophosphatidylethanolamine O-acyl transferase (22:6(4Z,7Z,10Z,13Z,16Z,19Z)/18:0) | 1-22:6(4Z,7Z,10Z,13Z,16Z,19Z)-2-lysophosphatidylethanolamine + Octadecanoyl-coa => CoA + Phosphatidylethanolamine(22:6(4Z,7Z,10Z,13Z,16Z,19Z)/18:0) | cytosol | - | PHATRDRAFT_20460 | -
LPEAT_DHA_OLE_sn2_c: 2-lysophosphatidylethanolamine O-acyl transferase (22:6(4Z,7Z,10Z,13Z,16Z,19Z)/18:1(9Z)) | 1-22:6(4Z,7Z,10Z,13Z,16Z,19Z)-2-lysophosphatidylethanolamine + Octadecenoyl-CoA (n-C18:1CoA) => CoA + Phosphatidylethanolamine(22:6(4Z,7Z,10Z,13Z,16Z,19Z)/18:1(9Z)) | cytosol | - | PHATRDRAFT_20460 | -
LPCH2055Z8Z11Z14Z17Z_sn1_c: Lysophosphatidylcholine hydrolase (20:5(5Z,8Z,11Z,14Z,17Z)) | 1-20:5(5Z,8Z,11Z,14Z,17Z)-2-lysophosphatidylcholine + H2O => Sn-Glycero-3-phosphocholine + H+ + Timnodonic acid C20:5, n-3 | cytosol | - | PHATRDRAFT_33720 or PHATRDRAFT_52268 | -
LPCH2264Z7Z10Z13Z16Z19Z_sn1_c: Lysophosphatidylcholine hydrolase (22:6(4Z,7Z,10Z,13Z,16Z,19Z)) | 1-22:6(4Z,7Z,10Z,13Z,16Z,19Z)-2-lysophosphatidylcholine + H2O => Cervonic acid, C22:6 n-3 + Sn-Glycero-3-phosphocholine + H+ | cytosol | - | PHATRDRAFT_33720 or PHATRDRAFT_52268 | -
LPEH140_sn1_c: Lysophosphatidylethanolamine hydrolase (14:0) | 1-Acyl-sn-glycero-3-phosphoethanolamine (n-C14:0) + H2O => Sn-Glycero-3-phosphoethanolamine + H+ + Tetradecanoate (n-C14:0) | cytosol | - | PHATRDRAFT_33720 or PHATRDRAFT_52268 | -
GPDDA2: Glycerophosphodiester phosphodiesterase (Glycerophosphoethanolamine) | Sn-Glycero-3-phosphoethanolamine + H2O => Ethanolamine + Glycerol 3-phosphate + H+ | cytosol | 3.1.4.46, 3.1.4.2 | PHATRDRAFT_49637 or PHATRDRAFT_32057 | -
ETHAK: Ethanolamine kinase | ATP + Ethanolamine => ADP + Ethanolamine phosphate + H+ | cytosol | 2.7.1.82 | PHATRDRAFT_48664 | -
PETHCT: Phosphoethanolamine cytidyltransferase | CTP + Ethanolamine phosphate + H+ => CDPethanolamine + Diphosphate | cytosol | 2.7.7.14 | PHATRDRAFT_40163 | -
ETHAPT_PALM_ALNA_c: CDP-ethanolamine: diacylglycerol ethanolamine phosphotransferase (16:0/18:3(9Z,12Z,15Z)) | 1,2-Diacyl-sn-glycerol(16:0/18:3(9Z,12Z,15Z)) + CDPethanolamine => CMP + H+ + Phosphatidylethanolamine(16:0/18:3(9Z,12Z,15Z)) | cytosol | - | PHATRDRAFT_37086 or PHATRDRAFT_33864 | -
ETHAPT_HDE_ALNA_c: CDP-ethanolamine: diacylglycerol ethanolamine phosphotransferase (16:1(9Z)/18:3(9Z,12Z,15Z)) | 1,2-Diacyl-sn-glycerol(16:1(9Z)/18:3(9Z,12Z,15Z)) + CDPethanolamine => CMP + H+ + Phosphatidylethanolamine(16:1(9Z)/18:3(9Z,12Z,15Z)) | cytosol | - | PHATRDRAFT_37086 or PHATRDRAFT_33864 | -
ETHAPT_STC_ALNA_c: CDP-ethanolamine: diacylglycerol ethanolamine phosphotransferase (18:0/18:3(9Z,12Z,15Z)) | 1,2-Diacyl-sn-glycerol(18:0/18:3(9Z,12Z,15Z)) + CDPethanolamine => CMP + H+ + Phosphatidylethanolamine(18:0/18:3(9Z,12Z,15Z)) | cytosol | - | PHATRDRAFT_37086 or PHATRDRAFT_33864 | -
ETHAPT_LNA_ALNA_c: CDP-ethanolamine: diacylglycerol ethanolamine phosphotransferase (18:2(9Z,12Z)/18:3(9Z,12Z,15Z)) | 1,2-Diacyl-sn-glycerol(18:2(9Z,12Z)/18:3(9Z,12Z,15Z)) + CDPethanolamine => CMP + H+ + Phosphatidylethanolamine(18:2(9Z,12Z)/18:3(9Z,12Z,15Z)) | cytosol | - | PHATRDRAFT_37086 or PHATRDRAFT_33864 | -
ETHAPT_OLE_ALNA_c: CDP-ethanolamine: diacylglycerol ethanolamine phosphotransferase (18:1(9Z)/18:3(9Z,12Z,15Z)) | 1,2-Diacyl-sn-glycerol(18:1(9Z)/18:3(9Z,12Z,15Z)) + CDPethanolamine => CMP + H+ + Phosphatidylethanolamine(18:1(9Z)/18:3(9Z,12Z,15Z)) | cytosol | - | PHATRDRAFT_37086 or PHATRDRAFT_33864 | -
ETHAPT_MYRS_LNA_c: CDP-ethanolamine: diacylglycerol ethanolamine phosphotransferase (14:0/18:2(9Z,12Z)) | 1,2-Diacyl-sn-glycerol(14:0/18:2(9Z,12Z)) + CDPethanolamine => CMP + H+ + Phosphatidylethanolamine(14:0/18:2(9Z,12Z)) | cytosol | - | PHATRDRAFT_37086 or PHATRDRAFT_33864 | -
ETHAPT_PALM_LNA_c: CDP-ethanolamine: diacylglycerol ethanolamine phosphotransferase (16:0/18:2(9Z,12Z)) | 1,2-Diacyl-sn-glycerol(16:0/18:2(9Z,12Z)) + CDPethanolamine => CMP + H+ + Phosphatidylethanolamine(16:0/18:2(9Z,12Z)) | cytosol | - | PHATRDRAFT_37086 or PHATRDRAFT_33864 | -
ETHAPT_HDE_LNA_c: CDP-ethanolamine: diacylglycerol ethanolamine phosphotransferase (16:1(9Z)/18:2(9Z,12Z)) | 1,2-Diacyl-sn-glycerol(16:1(9Z)/18:2(9Z,12Z)) + CDPethanolamine => CMP + H+ + Phosphatidylethanolamine(16:1(9Z)/18:2(9Z,12Z)) | cytosol | - | PHATRDRAFT_37086 or PHATRDRAFT_33864 | -
ETHAPT_STC_LNA_c: CDP-ethanolamine: diacylglycerol ethanolamine phosphotransferase (18:0/18:2(9Z,12Z)) | 1,2-Diacyl-sn-glycerol(18:0/18:2(9Z,12Z)) + CDPethanolamine => CMP + H+ + Phosphatidylethanolamine(18:0/18:2(9Z,12Z)) | cytosol | - | PHATRDRAFT_37086 or PHATRDRAFT_33864 | -
ETHAPT_LNA_MYRS_c: CDP-ethanolamine: diacylglycerol ethanolamine phosphotransferase (18:2(9Z,12Z)/14:0) | 1,2-Diacyl-sn-glycerol(18:2(9Z,12Z)/14:0) + CDPethanolamine => CMP + H+ + Phosphatidylethanolamine(18:2(9Z,12Z)/14:0) | cytosol | - | PHATRDRAFT_37086 or PHATRDRAFT_33864 | -
ETHAPT_EPA_ALNA_c: CDP-ethanolamine: diacylglycerol ethanolamine phosphotransferase (20:5(5Z,8Z,11Z,14Z,17Z)/18:3(9Z,12Z,15Z)) | 1,2-Diacyl-sn-glycerol(20:5(5Z,8Z,11Z,14Z,17Z)/18:3(9Z,12Z,15Z)) + CDPethanolamine => CMP + H+ + Phosphatidylethanolamine(20:5(5Z,8Z,11Z,14Z,17Z)/18:3(9Z,12Z,15Z)) | cytosol | - | PHATRDRAFT_37086 or PHATRDRAFT_33864 | -
ETHAPT_LNA_PALM_c: CDP-ethanolamine: diacylglycerol ethanolamine phosphotransferase (18:2(9Z,12Z)/16:0) | 1,2-Diacyl-sn-glycerol(18:2(9Z,12Z)/16:0) + CDPethanolamine => CMP + H+ + Phosphatidylethanolamine(18:2(9Z,12Z)/16:0) | cytosol | - | PHATRDRAFT_37086 or PHATRDRAFT_33864 | -
ETHAPT_LNA_HDE_c: CDP-ethanolamine: diacylglycerol ethanolamine phosphotransferase (18:2(9Z,12Z)/16:1(9Z)) | 1,2-Diacyl-sn-glycerol(18:2(9Z,12Z)/16:1(9Z)) + CDPethanolamine => CMP + H+ + Phosphatidylethanolamine(18:2(9Z,12Z)/16:1(9Z)) | cytosol | - | PHATRDRAFT_37086 or PHATRDRAFT_33864 | -
ETHAPT_LNA_STC_c: CDP-ethanolamine: diacylglycerol ethanolamine phosphotransferase (18:2(9Z,12Z)/18:0) | 1,2-Diacyl-sn-glycerol(18:2(9Z,12Z)/18:0) + CDPethanolamine => CMP + H+ + Phosphatidylethanolamine(18:2(9Z,12Z)/18:0) | cytosol | - | PHATRDRAFT_37086 or PHATRDRAFT_33864 | -
ETHAPT_LNA_OLE_c: CDP-ethanolamine: diacylglycerol ethanolamine phosphotransferase (18:2(9Z,12Z)/18:1(9Z)) | 1,2-Diacyl-sn-glycerol(18:2(9Z,12Z)/18:1(9Z)) + CDPethanolamine => CMP + H+ + Phosphatidylethanolamine(18:2(9Z,12Z)/18:1(9Z)) | cytosol | - | PHATRDRAFT_37086 or PHATRDRAFT_33864 | -
ETHAPT_OLE_LNA_c: CDP-ethanolamine: diacylglycerol ethanolamine phosphotransferase (18:1(9Z)/18:2(9Z,12Z)) | 1,2-Diacyl-sn-glycerol(18:1(9Z)/18:2(9Z,12Z)) + CDPethanolamine => CMP + H+ + Phosphatidylethanolamine(18:1(9Z)/18:2(9Z,12Z)) | cytosol | - | PHATRDRAFT_37086 or PHATRDRAFT_33864 | -
ETHAPT_LNA_EPA_c: CDP-ethanolamine: diacylglycerol ethanolamine phosphotransferase (18:2(9Z,12Z)/20:5(5Z,8Z,11Z,14Z,17Z)) | 1,2-Diacyl-sn-glycerol(18:2(9Z,12Z)/20:5(5Z,8Z,11Z,14Z,17Z)) + CDPethanolamine => CMP + H+ + Phosphatidylethanolamine(18:2(9Z,12Z)/20:5(5Z,8Z,11Z,14Z,17Z)) | cytosol | - | PHATRDRAFT_37086 or PHATRDRAFT_33864 | -
ETHAPT_LNA_DHA_c: CDP-ethanolamine: diacylglycerol ethanolamine phosphotransferase (18:2(9Z,12Z)/22:6(4Z,7Z,10Z,13Z,16Z,19Z)) | 1,2-Diacyl-sn-glycerol(18:2(9Z,12Z)/22:6(4Z,7Z,10Z,13Z,16Z,19Z)) + CDPethanolamine => CMP + H+ + Phosphatidylethanolamine(18:2(9Z,12Z)/22:6(4Z,7Z,10Z,13Z,16Z,19Z)) | cytosol | - | PHATRDRAFT_37086 or PHATRDRAFT_33864 | -
ETHAPT_EPA_LNA_c: CDP-ethanolamine: diacylglycerol ethanolamine phosphotransferase (20:5(5Z,8Z,11Z,14Z,17Z)/18:2(9Z,12Z)) | 1,2-Diacyl-sn-glycerol(20:5(5Z,8Z,11Z,14Z,17Z)/18:2(9Z,12Z)) + CDPethanolamine => CMP + H+ + Phosphatidylethanolamine(20:5(5Z,8Z,11Z,14Z,17Z)/18:2(9Z,12Z)) | cytosol | - | PHATRDRAFT_37086 or PHATRDRAFT_33864 | -
ETHAPT_DHA_ALNA_c: CDP-ethanolamine: diacylglycerol ethanolamine phosphotransferase (22:6(4Z,7Z,10Z,13Z,16Z,19Z)/18:3(9Z,12Z,15Z)) | 1,2-Diacyl-sn-glycerol(22:6(4Z,7Z,10Z,13Z,16Z,19Z)/18:3(9Z,12Z,15Z)) + CDPethanolamine => CMP + H+ + Phosphatidylethanolamine(22:6(4Z,7Z,10Z,13Z,16Z,19Z)/18:3(9Z,12Z,15Z)) | cytosol | - | PHATRDRAFT_37086 or PHATRDRAFT_33864 | -